SynGO synapse annotation of Itpr3
Organism: Rattus norvegicus
Type: Gene Ontology causal activity model
Rationale: Immunoelectron microscopy using DAB in rat brain slices show that IP3R3 is present within some neuronal terminals in the brain, some of which are characterized by the presence of large dense core vesicles. 16/3/2017 Pim - I chose term ER over SER because "smooth" is not mentioned in the paper.. Experimental description: "Rats were deeply anesthetizedand then perfused with freshly prepared 4% paraformaldehyde..."

Annotated activities:
1. activity of Itpr3 [electron microscopy, immunodetection assay: PMID 10096607]
   occurs in: endoplasmic reticulum membrane (part of presynapse (part of amygdala)) [PMID 10096607]
2. activity of Itpr3 [electron microscopy, immunodetection assay: PMID 10096607]
   occurs in: endoplasmic reticulum membrane (part of presynapse (part of olfactory cortex)) [PMID 10096607]
3. activity of Itpr3 [electron microscopy, immunodetection assay: PMID 10096607]
   occurs in: endoplasmic reticulum membrane (part of presynapse) [PMID 10096607]
4. activity of Itpr3 [electron microscopy, immunodetection assay: PMID 10096607]
   occurs in: endoplasmic reticulum membrane (part of presynapse (part of forebrain)) [PMID 10096607]

Gene products: Itpr3